Pathway figure: Deregulation of the canonical Notch signalling pathway during CRC treatment
Paper: Regulation of signal transduction pathways in colorectal cancer: implications for therapeutic resistance. Yeelon Yeoh, et al. PeerJ. 2021;9:e12338. PMC8544255, F4
Automatic matches of the figure's words to Homo sapiens gene names (unchecked): ABCG2, BCL2, HES1, CCND3

Caption: Region highlighted grey represents Notch target genes that regulate the biological processes of CRC cells treated with drug therapy.
